iECDH10B_1368: Translation
Organism: Escherichia coli str. K-12 substr. DH10B
1 reaction and 1 gene.

- 2 H+ + Alpha-D-Ribose 5-phosphate + Uracil → H2O + Pseudouridine 5 phosphate C9H11N2O9P in the cytosol. Pseudouridylate synthase, encoded by rluD [ECDH10B_2762].